MNXR137839: 3-(4'-methylthio)butylmalate oxidoreductase (decarboxylating)

Reaction: CO2 + 2-Oxo-7-methylthioheptanoic acid = 3-(4'-Methylthio)butylmalic acid
Not balanced or not checked.
EC numbers: 1.1.1.-

The same reaction in each source database:
- ModelSEED rxn13977 (3-(4'-methylthio)butylmalate oxidoreductase (decarboxylating); R08629): 3-(4'-Methylthio)butylmalate = CO2 + H+ + 2-Oxo-7-methylthioheptanoic acid
- ModelSEED rxn27015 (RXNQT-4168.d; 3-(4'-methylthio)butylmalate oxidoreductase (decarboxylating)): 3-(4'-Methylthio)butylmalate = CO2 + H+ + 2-Oxo-7-methylthioheptanoic acid
